Organism: Mus musculus
Source: CORUM
Cell line: heart muscle
Purification: anti bait coimmunoprecipitation
Reference: PMID 17925400

Subunits (4):
- Cdh2 (cadherin 2): Cadherin-2
- Ctnnb1 (catenin beta 1): Catenin beta-1
- Ctnnd1 (catenin delta 1): Catenin delta-1
- Xirp1 (xin actin-binding repeat containing 1): Xin actin-binding repeat-containing protein 1

Complex: Xin-Cdh2-Ctnnb1-Ctnnd1 complex
The authors found that the actin binding and bundling activity of mXinalpha was enhanced in the presence of beta-catenin.
Functions: cell adhesion; actin cytoskeleton organization
Disease: Xirp1 is involved in cardiac hypertrophy and cardiomyopathy (PMID:17766470).
